Perfosfamide (USAN/INN)
KEGG drug D05441
Also called: Pergamid (TN)

Properties:
- Formula: C7H15Cl2N2O4P
- Exact mass: 292.0146
- Mol weight: 293.08

Efficacy:
- Antineoplastic, Alkylating agent

Targets:
- DNA

Class:
- Antineoplastic
- DG01677  Alkylating agent
- DG01678  Nitrogen mustard analog
- DG01720  Isophosphoramide mustard analog

Classification:
- Drug groups > Antineoplastic > DG01677  Alkylating agent > DG01678  Nitrogen mustard analog > DG01720  Isophosphoramide mustard analog

Cross-references:
- CAS: 62435-42-1
- PubChem: 47207111
- LigandBox: D05441
- J-GLOBAL: J561.971H
